50S ribosomal protein L17 (rplQ, b3294, UniProt P0AG44)

Organism: Escherichia coli K-12 MG1655
General function: translation
Specific function: Requires L15 for assembly into the 50S subunit.

Gene Ontology
Function: cytosolic large ribosomal subunit; structural constituent of ribosome; translation